UGT2B28 (Homo sapiens): relations recorded in KEGG
Pathway Commons derived these pairs by rule from the database's reactions. Any PMIDs belong to those reactions, and may not test the pair.

UGT2B28 catalyses a step that follows the step catalysed by ENTPD3; EXTL3; GBGT1; GCNT3; GCNT4; PLOD3; PNPT1.
UGT2B28 catalyses a step that precedes the step catalysed by AK3; ENTPD3; ENTPD5; EXTL3; GBGT1; GCNT3; GCNT4; PLOD3; PNPT1.